Organism: Homo sapiens
Source: OmniPath curated transcription factor targets

Targets, with the resources that list them (3):
- CDH1 (cadherin 1): CollecTRI, DoRothEA, ExTRI, TRRUST; PMID 22286765
- EZR (ezrin): CollecTRI, ExTRI, SIGNOR; PMID 16488997
- VEGFC (vascular endothelial growth factor C): CollecTRI, DoRothEA, TRRUST; PMID 22466647

Transcription factor: SIX1 (SIX homeobox 1)
